MNXR110793: benzo[a]pyrene-7,8-diol,NADPH:oxygen oxidoreductase (RH-hydroxylating or -epoxidizing)

Reaction: benzo[a]pyrene diol epoxide I + NADP(+) + H2O = H(+) + benzo[a]pyrene-cis-7,8-dihydrodiol + O2 + NADPH
Mass and charge balanced.
Compounds:
- benzo[a]pyrene diol epoxide I (MNXM10781; chebi:30614), C20H14O3, charge 0, SMILES OC1C2=C(C3=C4C(=C2)C=CC2=C4C(=CC=C2)C=C3)C2OC2C1O
- NADP(+) (MNXM5; chebi:58349), C21H25N7O17P3, charge -3, SMILES NC(=O)C1=CC=C[N+]([C@@H]2O[C@H](COP(=O)([O-])OP(=O)([O-])OC[C@H]3O[C@@H](N4C=NC5=C4N=CN=C5N)[C@H](OP(=O)([O-])[O-])[C@@H]3O)[C@@H](O)[C@H]2O)=C1
- H2O (WATER; mnx:WATER), H2O, charge 0, SMILES [H]O[H]
- H(+) (MNXM1; mnx:PROTON), H, charge 1, SMILES [H+]
- benzo[a]pyrene-cis-7,8-dihydrodiol (MNXM4477; chebi:81626), C20H14O2, charge 0, SMILES O[C@@H]1C2=C(C=C[C@@H]1O)C1=CC=C3C=CC=C4C=CC(=C2)C1=C43
- O2 (MNXM735438; chebi:15379), O2, charge 0, SMILES O=O
- NADPH (MNXM738702; chebi:57783), C21H26N7O17P3, charge -4, SMILES NC(=O)C1=CN([C@@H]2O[C@H](COP(=O)([O-])OP(=O)([O-])OC[C@H]3O[C@@H](N4C=NC5=C4N=CN=C5N)[C@H](OP(=O)([O-])[O-])[C@@H]3O)[C@@H](O)[C@H]2O)C=CC1
EC numbers: 1.14.14.-; 1.14.14.1 (unspecific monooxygenase)

The same reaction in each source database:
- KEGG R07085 (benzo[a]pyrene-7,8-diol,NADPH:oxygen oxidoreductase (RH-hydroxylating or -epoxidizing)): Benzo[a]pyrene-7,8-dihydrodiol + NADPH + Oxygen + H+ <=> Benzo[a]pyrene-7,8-dihydrodiol-9,10-oxide + NADP+ + H2O
- SABIO-RK 7588: H+ + NADPH + O2 + Benzo[a]pyrene-7,8-diol = H2O + NADP+ + Benzo[a]pyrene-7,8-dihydrodiol-9,10-oxide
- ModelSEED rxn04888 (benzo[a]pyrene-7,8-diol, NADPH:oxygen oxidoreductase (RH-hydroxylating or -epoxidizing); (RH-hydroxylating or -epoxidizing); Benzo[a]pyrene-7,8-diol, NADPH:oxygen oxidoreductase; R07085): NADPH + O2 + H+ + Benzo[a]pyrene-7,8-diol = H2O + NADP + Benzo[a]pyrene-7,8-dihydrodiol-9,10-oxide
- ModelSEED rxn15653 (benzo[a]pyrene-7,8-diol, NADPH:oxygen oxidoreductase (RH-hydroxylating or -epoxidizing); R07085): NADPH + O2 + H+ + Benzo[a]pyrene-cis-7,8-dihydrodiol = H2O + NADP + Benzo[a]pyrene-7,8-dihydrodiol-9,10-oxide
- VMH HMR_6999: O2 + h + Nicotinamide adenine dinucleotide phosphate - reduced + Benzo[A]Pyrene-7,8-Diol => Water + Nicotinamide adenine dinucleotide phosphate + Benzo[A]Pyrene-7,8-Dihydrodiol-9,10-Oxide
